Gene cluster studied by experiment.
Organism: Bacteroides fragilis
Genome: NC_016776.1, 1314126-1334368
Loci: BF638R_1076-BF638R_1095
Evidence: sequence homology analysis, microscopy
PMID: 20829291

Genes in order:

BF638R_RS05055 (rfbA), 1-885 (+)
BF638R_RS05060, 1203-2732 (+)
BF638R_RS05065, 2729-3838 (+)
BF638R_RS05070, 3877-4824 (+)
BF638R_RS05075, 4821-6257 (+)
BF638R_RS05080 (wecC), 6333-7559 (+)
BF638R_RS05085 (wecB), 7556-8710 (+)
BF638R_RS05090, 8707-9798 (+)
BF638R_RS05095, 9786-10217 (+)
BF638R_RS05100, 10192-10617 (+)
BF638R_RS05105, 10614-11714 (+)
BF638R_RS05110, 11711-12706 (+): CAZyme, GT46 + GT0
BF638R_RS05115, 12708-13733 (+): transporter, TC 9.B.18.2.1
BF638R_RS05120, 13778-14929 (+)
BF638R_RS05125 (wecB), 14937-16121 (+)
BF638R_RS05130, 16132-17340 (+)
BF638R_RS05135, 17343-17951 (+): transporter, TC 9.B.18.1.2
BF638R_RS05140, 17964-18548 (+)
BF638R_RS05145, 18562-19692 (+)
BF638R_RS05150, 19740-20243 (+)

This is capsule polysaccharide biosynthesis locus of Bacteroides fragilis (PUL0491).